Decreased, Gonadotropins leads to Decreased, Androgen and Progestin
Key event relationship 2629, AOP-Wiki
Upstream event: Decreased, Gonadotropins
Downstream event: Decreased, Androgen and Progestin

Part of:
- Estrogen Receptor Alpha Agonism leads to Impaired Reproduction (AOP 445)